MNXR207164: reaction in the MetaNetX namespace

Reaction: acyl carrier protein (MNXM1563620) + (6Z,9Z,12Z,15Z)-octadecatetraenoate (MNXM5608) = Stearoyl-ACP (MNXM1563656) + H2O (WATER)
Not balanced or not checked.
Compounds:
- acyl carrier protein (MNXM1563620; vmhM:ACP), H4S*, charge 0, SMILES [H]S[*]([H])([H])[H]
- (6Z,9Z,12Z,15Z)-octadecatetraenoate (MNXM5608; chebi:77222), C18H27O2, charge -1, SMILES CC/C=C\C/C=C\C/C=C\C/C=C\CCCCC(=O)[O-]
- Stearoyl-ACP (MNXM1563656; vmhM:HC01988), C18H35OS*, charge 0, SMILES [*]SC(=O)CCCCCCCCCCCCCCCCC
- H2O (WATER; mnx:WATER), H2O, charge 0, SMILES [H]O[H]

The same reaction in each source database:
- VMH r1317: Water + Stearoyl-ACP => acyl carrier protein + stearidonic acid C18:4, n-3
